rRNA acetylation enabled by snord13 (D.rerio)
Organism: Danio rerio
Type: Gene Ontology causal activity model

Activities:
1. activity of ZDB-SNORNAG-230404-1 [PMID 35648437]
   is causally upstream of or within rRNA acetylation [PMID 35648437]

Gene products: ZDB-SNORNAG-230404-1